MNXR156908: EX m4po

Reaction: 4-methylphenol [side 1] = 4-methylphenol [side 2]
Mass and charge balanced. Transport between compartments.
Compounds:
- 4-methylphenol (MNXM1093330; biggM:m4po)

The same reaction in each source database:
- BiGG EX_m4po_e (EX m4po): 4-methylphenol [model boundary] = 4-methylphenol [extracellular]
- BiGG M4POt: 4-methylphenol [extracellular] = 4-methylphenol [cytosol]
